Organism: Pseudomonas aeruginosa PAO1
Location: Cytoplasmic
Specific function: transferase activity, transferring glycosyl groups

## Gene Ontology
Function: transferase activity, transferring glycosyl groups

Protein: transposase hypothetical protein (PA3143)